Mechanism by which piENOX2 accelerates RA disease progression
piENOX2 regulates ALKBH5-mediated Itga4 m6A modification to accelerate the progression of rheumatoid arthritis. Naibo Feng, et al. Exp Mol Med. 2025 Jul;57(7). PMC12322066, F7

Under physiological conditions, ALKBH5 stabilizes Itga4 mRNA expression through demethylation, subsequently activating the PI3K–AKT signaling pathway. This regulatory mechanism promotes macrophage M2 polarization, maintaining immune homeostasis. In RA, piENOX2 production is significantly elevated. piENOX2 selectively targets Alkbh5 mRNA for degradation, thereby inhibiting ALKBH5 protein expression. This disruption leads to increased m6A modification on Itga4, reducing its mRNA stability and decreasing ITGA4 expression. As a result, ITGA4-mediated activation of the PI3K–AKT pathway is inhibited, promoting macrophage M1 polarization. This cascade of events ultimately contributes to the onset and progression of RA

Possible Homo sapiens genes, matched automatically to the figure's text: ITGA4, ALKBH5, ENOX2
Possible Mus musculus genes, matched automatically to the figure's text: Itga4, Alkbh5, Enox2
